thyronamine and iodothyronamine metabolism

Source: MetaCyc pathway diagram

Identifier: PWY-6688

Processes:
1. 3,3',5,5'-tetraiodothyronamine + A(H2) => H+ + A + iodide + 3,3',5-triiodothyronamine
2. 3,3',5-triiodothyronamine + A(H2) => iodide + A + 3,5-diiodothyronamine + H+
3. A(H2) + 3,5-diiodothyronamine => A + 3-iodothyronamine + H+ + iodide
   catalysed by: Dio1; D3
4. 3,3',5,5'-tetraiodothyronamine + A(H2) => H+ + A + 3,3',5'-triiodothyronamine + iodide
   catalysed by: D3
5. A(H2) + 3,3',5'-triiodothyronamine => iodide + A + 3,3'-diiodothyronamine + H+
   catalysed by: Dio1; D2
6. A(H2) + 3,3',5-triiodothyronamine => iodide + 3,3'-diiodothyronamine + H+ + A
   catalysed by: D3; Dio1
7. 3,3'-diiodothyronamine + A(H2) => A + 3-iodothyronamine + H+ + iodide
   catalysed by: Dio1
8. 3-iodothyronamine + A(H2) => iodide + thyronamine + H+ + A
   catalysed by: D3
9. 3,3'-diiodothyronamine + A(H2) => 3'-iodothyronamine + H+ + A + iodide
   catalysed by: D3
10. A(H2) + 3,3',5'-triiodothyronamine => iodide + A + H+ + 3',5'-diiodothyronamine
   catalysed by: D3
11. A(H2) + 3',5'-diiodothyronamine => iodide + A + 3'-iodothyronamine + H+
   catalysed by: D2; Dio1
12. 3'-iodothyronamine + A(H2) => A + H+ + thyronamine + iodide
